# Maltose transport system permease protein malG (malG, b4032, UniProt P68183)

Organism: Escherichia coli K-12 MG1655
Location: Cell inner membrane; Multi-pass membrane protein
General function: Involved in transporter activity
Specific function: Part of the binding-protein-dependent transport system for maltose; probably responsible for the translocation of the substrate across the membrane

## Reactions
Maltotetraose + Adenosine triphosphate + Water => Maltotetraose + Phosphate + Hydrogen ion + Adenosine diphosphate + ADP
Maltotriose + Adenosine triphosphate + Water => Adenosine diphosphate + Phosphate + Hydrogen ion + Maltotriose + ADP
D-Maltose + Adenosine triphosphate + Water => D-Maltose + Phosphate + Hydrogen ion + Adenosine diphosphate + ADP

## Metabolites
1,4-alpha-D-glucan; Adenosine triphosphate; ADP; D-Maltose; Hydrogen ion; Maltohexaose; Maltopentaose; Maltotetraose; Maltotriose; Phosphate; Water

## Gene Ontology
Component: cell part; membrane
Function: transporter activity
Process: establishment of localization; transport

## References
PMID 8265357, PMID 9278503, PMID 9529892, PMID 15919996, PMID 2233678, PMID 8437519, PMID 3000770, PMID 8437518, PMID 2820984, PMID 2836810, PMID 16738553, PMID 10809785, PMID 9214624